A KEGG ortholog group

[Reactions catalysed]
  Catechol + Oxygen <=> 2-Hydroxymuconate semialdehyde (R00816)
  2,3-Dihydroxytoluene + Oxygen <=> 2-Hydroxy-6-keto-2,4-heptadienoate (R04089)
  4-Methylcatechol + Oxygen <=> 2-Hydroxy-5-methyl-cis,cis-muconic semialdehyde (R05295)
  3-Vinylcatechol + Oxygen <=> 2-Hydroxy-6-oxoocta-2,4,7-trienoate (R05404)
  4-Chlorocatechol + Oxygen <=> 5-Chloro-2-hydroxymuconic semialdehyde (R05406)
  3-Sulfocatechol + Oxygen + H2O <=> 2-Hydroxymuconate + Sulfite (R07795)

[Pathways]
  Chlorocyclohexane and chlorobenzene degradation (map00361)
  Benzoate degradation (map00362)
  Xylene degradation (map00622)
  Styrene degradation (map00643)
  Metabolic pathways (map01100)
  Microbial metabolism in diverse environments (map01120)
  Degradation of aromatic compounds (map01220)

[Modules]
  Catechol meta-cleavage, catechol => acetyl-CoA / 4-methylcatechol => propanoyl-CoA (M00569)

[Functional classification]
  Enzymes > 1. Oxidoreductases > 1.13  Acting on single donors with incorporation of molecular oxygen (oxygenases) > 1.13.11  With incorporation of two atoms of oxygen > 1.13.11.2  this ortholog

Name of this ortholog: catechol 2,3-dioxygenase
KEGG ortholog K07104
Symbol: catE
EC: 1.13.11.2

[Genes in model organisms]
  Bacillus subtilis subsp. subtilis 168: catE

[Cross-references]
  COG: COG2514
  GO: 0018577

[References]
  Tam le T et al. Differential gene expression in response to phenol and catechol reveals different metabolic activities for the degradation of aromatic compounds in Bacillus subtilis. Environ Microbiol 8:1408-27 (2006) doi:10.1111/j.1462-2920.2006.01034.x
